aflatoxin M1 (Homo sapiens): relations recorded in Comparative Toxicogenomics Database

aflatoxin M1 is produced from aflatoxin B1 [PMID 7766804].